Caption: Plausible reaction pathway for the multi−component coupling reaction.
Paper: Copper-Catalyzed Three- Five- or Seven-Component Coupling Reactions: The Selective Synthesis of Cyanomethylamines, N,N-Bis(Cyanomethyl)Amines and N,N'-Bis(Cyanomethyl)Methylenediamines Based on a Strecker-Type Synthesis. Norio Sakai, et al. Molecules. 2013 Oct;18(10):12488-12499. PMC6270086, S2
Pathway figure: Plausible reaction pathway for the multi−component coupling reaction
